Carbon metabolism in Yarrowia lipolytica CLIB122
Subsystem of OptFlux repository model iYali4, a genome-scale metabolic model of Yarrowia lipolytica CLIB122. It holds 1 reaction and 1 gene.

- sedoheptulose 1,7-bisphosphate_C7H16O13P2 <-> D-erythrose 4-phosphate_C4H9O7P + dihydroxyacetone phosphate_C3H5O6P in the cytoplasm. sedoheptulose 1,7-bisphosphate D-glyceraldehyde-3-phosphate-lyase (EC 4.1.2.13), encoded by YALI0E26004g.